Schematic model of IFN-induced apoptosis in WISH cells
Type I Interferons Induce Apoptosis by Balancing cFLIP and Caspase-8 Independent of Death Ligands. Amir Apelbaum, et al. Mol Cell Biol. 2013 Feb;33(4):800-814. PMC3571350, F10

Schematic model of IFN-induced apoptosis in WISH cells. IFN binding to its receptors activates the canonical JAK-STAT pathway, leading to cell cycle arrest and expression of caspase-8, which progresses within days. Meanwhile, the cFLIP cytoplasmic concentration increases rapidly, binding FADD within hours after IFN induction to inhibit caspase-8 cleavage. This results in slow and gradual caspase-8 activation, followed by caspase-3 cleavage and apoptosis. Caspase-8–cFLIP competition is FADD dependent and requires DR5 as a platform independent of death ligands.

Candidate Homo sapiens genes, from OCR of the figure and alias matching: TYK2, JAK1, FADD, CASP8, CASP3, STAT1, STAT2, IRF9
